Organism: Homo sapiens
Source: miRTarBase
Content: experimentally tested microRNA to target interactions; genes are those of the organism named

Weak evidence from HITS-CLIP, PMID 19536157 (7):
- CGN (cingulin)
- IL12B (interleukin 12B)
- MYLK3 (myosin light chain kinase 3)
- NLGN1 (neuroligin 1)
- PABPC1 (poly(A) binding protein cytoplasmic 1)
- RBM28 (RNA binding motif protein 28)
- RPL10A (ribosomal protein L10a)

Weak evidence from HITS-CLIP, PMID 23313552 (5):
- ASH1L (ASH1 like histone lysine methyltransferase)
- LEPROT (leptin receptor overlapping transcript)
- NDUFS3 (NADH:ubiquinone oxidoreductase core subunit S3)
- TFRC (transferrin receptor)
- ZMYM1 (zinc finger MYM-type containing 1)

Weak evidence from HITS-CLIP, PMID 23824327 (16):
ABCC12, AIPL1, BMPR1B, CUL3, DUSP4, FGF10, IBA57, KANSL3, NFKBID, PCLAF, PTCD3, RWDD1, SMARCC1, SRSF7, TNFSF14, ZPR1

Weak evidence from PAR-CLIP, PMID 20371350 (4):
- AMACR (alpha-methylacyl-CoA racemase)
- NUS1 (NUS1 dehydrodolichyl diphosphate synthase subunit)
- RCC2 (regulator of chromosome condensation 2)
- TRIM38 (tripartite motif containing 38)

Weak evidence from PAR-CLIP, PMID 21572407 (5):
- ATP11C (ATPase phospholipid transporting 11C (ATP11C blood group))
- MIER3 (MIER family member 3)
- DICER1 (dicer 1, ribonuclease III)
- GOLGA8B (golgin A8 family member B)
- SLC25A46 (solute carrier family 25 member 46)

Weak evidence from PAR-CLIP, PMID 22012620 (7):
USP51, CCDC81, KIAA1549, SYNM, SLC28A2, MTSS2, SRARP

Weak evidence from PAR-CLIP, PMID 22100165 (1):
NDRG1

Weak evidence from PAR-CLIP, PMID 22291592 (2):
- GRK1 (G protein-coupled receptor kinase 1)
- SLC2A13 (solute carrier family 2 member 13)

Weak evidence from PAR-CLIP, PMID 23446348 (3):
GOLGA8J, ADH1B, GOLGA8IP

Weak evidence from PAR-CLIP, PMID 23592263 (8):
- VPS13B (vacuolar protein sorting 13 homolog B)
- STS (steroid sulfatase)
- TMEM68 (transmembrane protein 68)
- AP1S3 (adaptor related protein complex 1 subunit sigma 3)
- MCFD2 (multiple coagulation factor deficiency 2, ER cargo receptor complex subunit)
- GOLGA8A (golgin A8 family member A)
- DENND5B (DENN domain containing 5B)
- FSCN1 (fascin actin-bundling protein 1)

Weak evidence from PAR-CLIP, PMID 23708386 (1):
- PLEKHA3 (pleckstrin homology domain containing A3)

Weak evidence from PAR-CLIP, PMID 26701625 (1):
- CDK2 (cyclin dependent kinase 2)

Weak evidence from PAR-CLIP, PMID 27292025 (4):
ZNF555, DBT, ZMYM4, POTED

microRNA: hsa-miR-4705
